Relations of Homo sapiens PLA2G4E-AS1 in Comparative Toxicogenomics Database, through Pathway Commons
This database curates links between chemicals and genes. Its gene-to-gene pairs are inferred by rule, often only because both genes are linked to the same chemical, so the cited papers may not show a direct effect.

PLA2G4E-AS1 controls expression of PLA2G4E [PMID 33656867].
PLA2G4E-AS1 is affected by hydroxyl [PMID 33656867]; ozone [PMID 33656867].